A drug

Efficacy
* Pharmaceutic aid (viscosity-increasing)

Name of this drug: Polyisobutylene (NF)
KEGG drug D08972

Cross-references
* CAS: 9003-27-4
* PubChem: 96025655
* J-GLOBAL: J203.593F
